A KEGG ortholog group

[Reactions catalysed]
- ATP + Acetyl-CoA + HCO3- <=> ADP + Orthophosphate + Malonyl-CoA (R00742)
- ATP + Holo-[carboxylase] + HCO3- <=> ADP + Orthophosphate + Carboxybiotin-carboxyl-carrier protein (R04385)

[Pathways]
- Fatty acid biosynthesis (map00061)
- Pyruvate metabolism (map00620)
- Propanoate metabolism (map00640)
- Carbon fixation pathways in prokaryotes (map00720)
- Metabolic pathways (map01100)
- Biosynthesis of secondary metabolites (map01110)
- Microbial metabolism in diverse environments (map01120)
- Carbon metabolism (map01200)
- Fatty acid metabolism (map01212)

[Modules]
- Fatty acid biosynthesis, initiation (M00082)
- 3-Hydroxypropionate bi-cycle (M00376)

[Functional classification]
- Enzymes > 6. Ligases > 6.3  Forming carbon-nitrogen bonds > 6.3.4  Other carbon-nitrogen ligases > 6.3.4.14  biotin carboxylase
- Enzymes > 6. Ligases > 6.4  Forming carbon-carbon bonds > 6.4.1  Ligases that form carbon-carbon bonds (only sub-subclass identified to date) > 6.4.1.2  acetyl-CoA carboxylase

The ortholog described above: acetyl-CoA carboxylase, biotin carboxylase subunit
KEGG ortholog K01961
Symbol: accC
EC: 6.4.1.2, 6.3.4.14

[Genes in model organisms]
- Arabidopsis thaliana (thale cress): CAC2
- Escherichia coli K-12 MG1655: accC
- Bacillus subtilis subsp. subtilis 168: yngH, accC
- Pseudomonas aeruginosa PAO1: PA0494, accC
- Synechocystis sp. PCC 6803: accC

[Cross-references]
- COG: COG0439
- GO: 0003989 0004075

[References]
- Sun J et al. Biochemical and molecular biological characterization of CAC2, the Arabidopsis thaliana gene coding for the biotin carboxylase subunit of the plastidic acetyl-coenzyme A carboxylase. Plant Physiol 115:1371-83 (1997) PMID:9414551
